Mechanism of metabolic reprogramming in neurodegenerative diseases
Dietary and metabolic reprogramming alleviates neurodegeneration: a review of mechanisms and clinical implications. Liyuan Fang, et al. Front Nutr. 2026 Jan 29;13(NA). PMC12893954, F2

The mechanism of metabolic reprogramming in neurodegenerative diseases. Glucose enters neurons through the GLUT4 transporter, is converted into glucose-6-phosphate and pyruvic acid through glycolysis, provides initial energy, and can be converted into glycogen for storage. High levels of mitochondrial stress led to the production of reactive oxygen species (ROS), activate the STING pathway, trigger an inflammatory response, and cause the death and abnormal movement of dopamine-secreting neurons, especially evident in Parkin-deficient mice. Microglia are inactive at rest, but inflammatory stimulation or brain injury can activate them, promoting the expression of inflammatory genes through the c/EBPβ pathway and leading to the formation of neurofibrillary tangles

Candidate Homo sapiens genes, from OCR of the figure and alias matching: AKT2, EBP, COP1, MICE
